# Pseudomonas phage peptidoglycan hydrolase
KEGG ortholog K21509
Symbol: gp36
EC: 3.2.1.17

[Functional classification]
* KEGG Orthology (KO) > Brite Hierarchies > Viral protein families > Viral proteins
* Enzymes > 3. Hydrolases > 3.2  Glycosylases > 3.2.1  Glycosidases, i.e. enzymes that hydrolyse O- and S-glycosyl compounds > 3.2.1.17  lysozyme
* Viral proteins > dsDNA viruses (phages) > Other phage

[References]
* Lavigne R et al. Identification and characterization of a highly thermostable bacteriophage lysozyme. Cell Mol Life Sci 61:2753-9 (2004) doi:10.1007/s00018-004-4301-y
* Briers Y et al. Stability analysis of the bacteriophage phiKMV lysin gp36C and its putative role during infection. Cell Mol Life Sci 63:1899-905 (2006) doi:10.1007/s00018-006-6183-7
